References for The Ciliate 9 TMS Membrane Protein (C9MP) Family (TC 9.B.276)
============================================================

van Ruiten, M.S. and B.D. Rowland. (2018). SMC Complexes: Universal DNA Looping Machines with Distinct Regulators. Trends Genet. [Epub: Ahead of Print]
Zhou, Z., C. Li, Q. Yuan, Y. Chi, Y. Li, Y. Yan, S.A. Al-Farraj, N.A. Stover, Z. Chen, and X. Chen. (2024). Single-cell transcriptomic analysis reveals genome evolution in predatory litostomatean ciliates. Eur J Protistol 93: 126062.